superpathway of acetoin and butanediol biosynthesis
GO-CAM causal activity model. Organism: Saccharomyces cerevisiae S288C.

Activities in causal order:
1. pyruvate decarboxylase activity, enabled by PDC1 [automatically integrated combinatorial: GO_REF:0000123]
   pyruvate + hydron => acetaldehyde + carbon dioxide [GO_REF:0000123]
   occurs in: cytosol [GO_REF:0000123]
   part of: secondary alcohol metabolic process [GO_REF:0000123]
   provides input for step 8 (PDC1 pyruvate decarboxylase activity) [automatically integrated combinatorial: GO_REF:0000123]; step 7 (PDC5 pyruvate decarboxylase activity) [automatically integrated combinatorial: GO_REF:0000123]; step 6 (PDC6 pyruvate decarboxylase activity) [automatically integrated combinatorial: GO_REF:0000123]
2. pyruvate decarboxylase activity, enabled by PDC5 [automatically integrated combinatorial: GO_REF:0000123]
   pyruvate + hydron => acetaldehyde + carbon dioxide [GO_REF:0000123]
   occurs in: cytosol [GO_REF:0000123]
   part of: secondary alcohol metabolic process [GO_REF:0000123]
   provides input for step 8 (PDC1 pyruvate decarboxylase activity) [automatically integrated combinatorial: GO_REF:0000123]; step 7 (PDC5 pyruvate decarboxylase activity) [automatically integrated combinatorial: GO_REF:0000123]; step 6 (PDC6 pyruvate decarboxylase activity) [automatically integrated combinatorial: GO_REF:0000123]
3. pyruvate decarboxylase activity, enabled by PDC6 [automatically integrated combinatorial: GO_REF:0000123]
   pyruvate + hydron => acetaldehyde + carbon dioxide [GO_REF:0000123]
   occurs in: cytosol [GO_REF:0000123]
   part of: secondary alcohol metabolic process [GO_REF:0000123]
   provides input for step 8 (PDC1 pyruvate decarboxylase activity) [automatically integrated combinatorial: GO_REF:0000123]; step 7 (PDC5 pyruvate decarboxylase activity) [automatically integrated combinatorial: GO_REF:0000123]; step 6 (PDC6 pyruvate decarboxylase activity) [automatically integrated combinatorial: GO_REF:0000123]
4. pyruvate decarboxylase activity, enabled by PDC5 [automatically integrated combinatorial: GO_REF:0000123]
   pyruvate + hydron + acetaldehyde => carbon dioxide + acetoin [GO_REF:0000123]
   occurs in: cytosol [GO_REF:0000123]
   part of: secondary alcohol metabolic process [GO_REF:0000123]
   is causally upstream of step 13 (BDH1 (R,R)-butanediol dehydrogenase activity) [automatically integrated combinatorial: GO_REF:0000123]
5. pyruvate decarboxylase activity, enabled by PDC6 [automatically integrated combinatorial: GO_REF:0000123]
   pyruvate + hydron + acetaldehyde => carbon dioxide + acetoin [GO_REF:0000123]
   occurs in: cytosol [GO_REF:0000123]
   part of: secondary alcohol metabolic process [GO_REF:0000123]
   is causally upstream of step 13 (BDH1 (R,R)-butanediol dehydrogenase activity) [automatically integrated combinatorial: GO_REF:0000123]
6. pyruvate decarboxylase activity, enabled by PDC6 [automatically integrated combinatorial: GO_REF:0000123]
   acetaldehyde => acetoin [GO_REF:0000123]
   occurs in: cytosol [GO_REF:0000123]
   part of: secondary alcohol metabolic process [GO_REF:0000123]
   is causally upstream of step 13 (BDH1 (R,R)-butanediol dehydrogenase activity) [automatically integrated combinatorial: GO_REF:0000123]
7. pyruvate decarboxylase activity, enabled by PDC5 [automatically integrated combinatorial: GO_REF:0000123]
   acetaldehyde => acetoin [GO_REF:0000123]
   occurs in: cytosol [GO_REF:0000123]
   part of: secondary alcohol metabolic process [GO_REF:0000123]
   is causally upstream of step 13 (BDH1 (R,R)-butanediol dehydrogenase activity) [automatically integrated combinatorial: GO_REF:0000123]
8. pyruvate decarboxylase activity, enabled by PDC1 [automatically integrated combinatorial: GO_REF:0000123]
   acetaldehyde => acetoin [GO_REF:0000123]
   occurs in: cytosol [GO_REF:0000123]
   part of: secondary alcohol metabolic process [GO_REF:0000123]
   is causally upstream of step 13 (BDH1 (R,R)-butanediol dehydrogenase activity) [automatically integrated combinatorial: GO_REF:0000123]
9. pyruvate decarboxylase activity, enabled by PDC1 [automatically integrated combinatorial: GO_REF:0000123]
   acetaldehyde + pyruvate + hydron => acetoin + carbon dioxide [GO_REF:0000123]
   occurs in: cytosol [GO_REF:0000123]
   part of: secondary alcohol metabolic process [GO_REF:0000123]
   is causally upstream of step 13 (BDH1 (R,R)-butanediol dehydrogenase activity) [automatically integrated combinatorial: GO_REF:0000123]
10. acetolactate synthase activity, enabled by CPX-3034 [automatically integrated combinatorial: GO_REF:0000123]
   pyruvate + hydron => carbon dioxide + (2S)-2-hydroxy-2-methyl-3-oxobutanoate [GO_REF:0000123]
   occurs in: cytosol [GO_REF:0000123]
   part of: secondary alcohol metabolic process [GO_REF:0000123]
   is causally upstream of step 12 (BDH1 acetoin dehydrogenase (NAD+) activity) [automatically integrated combinatorial: GO_REF:0000123]
11. 
   hydron + (2S)-2-hydroxy-2-methyl-3-oxobutanoate + electron acceptor => carbon dioxide + butane-2,3-dione + electron acceptor [GO_REF:0000123]
   occurs in: cytosol [GO_REF:0000123]
   part of: secondary alcohol metabolic process [GO_REF:0000123]
12. acetoin dehydrogenase (NAD+) activity, enabled by BDH1 [automatically integrated combinatorial: GO_REF:0000123]
   hydron + butane-2,3-dione + NADH(2-) => acetoin + NAD(1-) [GO_REF:0000123]
   occurs in: cytosol [GO_REF:0000123]
   part of: secondary alcohol metabolic process [GO_REF:0000123]
   is causally upstream of step 13 (BDH1 (R,R)-butanediol dehydrogenase activity) [automatically integrated combinatorial: GO_REF:0000123]
13. (R,R)-butanediol dehydrogenase activity, enabled by BDH1 [automatically integrated combinatorial: GO_REF:0000123]
   hydron + (R)-acetoin + NADH(2-) => (R,R)-butane-2,3-diol + NAD(1-) [GO_REF:0000123]
   occurs in: cytosol [GO_REF:0000123]
   part of: secondary alcohol metabolic process [GO_REF:0000123]

Gene products: BDH1, CPX-3034, PDC1, PDC5, PDC6